Organism: Homo sapiens

Ligands in cell-cell communication lists:
CCL3 (MIP-1alpha): listed by Kirouac 2010
CCL5 (RANTES): listed by Kirouac 2010
CCL7 (MCP-3): listed by Kirouac 2010

Receptor: CCR 1/5